MNXR103192: Transport of L-Proline by the apical IMINO amino acid transporters in kidney and intestine

Reaction: L-proline (MNXM114) [side 1] + 2 Na(+) (MNXM27) [side 1] + chloride (MNXM735978) [side 1] = L-proline (MNXM114) [side 2] + 2 Na(+) (MNXM27) [side 2] + chloride (MNXM735978) [side 2]
Mass and charge balanced. Transport between compartments.
Compounds:
- L-proline (MNXM114; chebi:60039), C5H9NO2, charge 0, SMILES O=C([O-])[C@@H]1CCC[NH2+]1
- Na(+) (MNXM27; chebi:29101), Na, charge 1, SMILES [Na+]
- chloride (MNXM735978; chebi:17996), Cl, charge -1, SMILES [Cl-]

The same reaction in each source database:
- BiGG PROIMINOtc (Transport of L-Proline by the apical IMINO amino acid transporters in kidney and intestine): Chloride [cytosol] + 2 Sodium [cytosol] + L-Proline [cytosol] = Chloride [extracellular] + 2 Sodium [extracellular] + L-Proline [extracellular]
- Rhea 71263: L-proline(out) + chloride(out) + 2 Na(+)(out) = L-proline(in) + chloride(in) + 2 Na(+)(in)
- VMH PROIMINOtc: 2 Sodium [extracellular] + Chloride [extracellular] + L-proline [extracellular] => 2 Sodium [cytosol] + Chloride [cytosol] + L-proline [cytosol]
